W493 B biosynthetic gene cluster (FunBGCs FBGC00295)

Organism: Fusarium pseudograminearum CS3096
Core enzymes: HR-PKS, NRPS

Genes, in cluster order
- NRPS32 (FPSE_09183; XP_009260575.1; 8938 aa, -): nonribosomal peptide synthetase NRPS32
- FPSE_09184 (XP_009260576.1; 579 aa, -): CoA ligase FPSE_09184
- FPSE_09185 (XP_009260577.1; 1305 aa, +): ABC transporter FPSE_09185
- FPSE_09186 (XP_009260578.1; 250 aa, -): thioesterase FPSE_09186
- PKS40 (FPSE_09187; XP_009260579.1; 2564 aa, +): polyketide synthase PKS40
- FPSE_09188 (XP_009260580.1; 425 aa, +): transcription factor FPSE_09188
- FPSE_09189 (XP_009260581.1; 532 aa, -): putative transcription factor FPSE_09189

References: PMID 25412204, doi:10.1021/np500436r